Organism: Hahella chejuensis (strain KCTC 2396)

Sub-pathway: 5-aminolevulinate from L-glutamyl-tRNA(Glu)
Step 1 of 2: Glutamyl-tRNA reductase, gene hemA (HCH_01731), UniProt Q2SL96, EC 1.2.1.70
  (S)-4-amino-5-oxopentanoate + tRNA(Glu) + NADP(+) = L-glutamyl-tRNA(Glu) + NADPH + H(+) [RHEA:12344]
  Evidence for the pathway: by sequence model
Step 2 of 2: Glutamate-1-semialdehyde 2,1-aminomutase, gene hemL (HCH_06248), UniProt Q2S8X9, EC 5.4.3.8
  (S)-4-amino-5-oxopentanoate = 5-aminolevulinate [RHEA:14265]
  Cofactors: pyridoxal 5'-phosphate
  Location: Cytoplasm
  Evidence for the pathway: by sequence model

Sub-pathway: coproporphyrinogen-III from 5-aminolevulinate
Step 2 of 4: Porphobilinogen deaminase, gene hemC (HCH_00291), UniProt Q2SQ70, EC 2.5.1.61
  4 porphobilinogen + H2O = hydroxymethylbilane + 4 NH4(+) [RHEA:13185]
  Cofactors: dipyrromethane
  Evidence for the pathway: by sequence model
Step 4 of 4: Uroporphyrinogen decarboxylase, gene hemE (HCH_05963), UniProt Q2S9R0, EC 4.1.1.37
  uroporphyrinogen III + 4 H(+) = coproporphyrinogen III + 4 CO2 [RHEA:19865]
  Location: Cytoplasm
  Evidence for the pathway: by sequence model

Pathway: protoporphyrin-IX biosynthesis (porphyrin-containing compound metabolism) in Hahella chejuensis (strain KCTC 2396).
